Atp1a3 mouse PMID:24983657
Organism: Mus musculus
Type: Gene Ontology causal activity model

Activities:
1. activity of Atp1a3 [PMID 24983657]
   is causally upstream of or within motor behavior [PMID 24983657]

2. activity of Atp1a3 [PMID 24983657]
   is causally upstream of or within response to immobilization stress [PMID 24983657]

Gene products: Atp1a3